Nrxn1 (MGI:MGI:1096391)
Organism: Mus musculus
Type: Gene Ontology causal activity model

Annotated activities:
- Nrxn1 has acetylcholine receptor binding [PMID 19567877]
- Nrxn1 has calcium channel regulator activity [PMID 12827191]
- Nrxn1 acts causally upstream of or within chemical synaptic transmission [PMID 12827191]
- Nrxn1 acts causally upstream of or within positive regulation of synapse maturation [PMID 19567877]
- Nrxn1 acts causally upstream of or within neurotransmitter secretion [PMID 12827191, PMID 9430716]
- Nrxn1 acts causally upstream of or within regulation of insulin secretion involved in cellular response to glucose stimulus [PMID 22235116]
- Nrxn1 acts causally upstream of or within synapse assembly [PMID 12827191]
- Nrxn1 acts causally upstream of or within positive regulation of synapse assembly [PMID 21356198]
- Nrxn1 has protein binding; input Clstn3 [PMID 24094106]
- Nrxn1 has protein binding; input Cbln4 [PMID 21356198]
- Nrxn1 has protein binding; input Cbln2 [PMID 21356198]
- Nrxn1 has protein binding; input Nlgn2 [PMID 29107521]
- Nrxn1 has protein binding; input Cbln1 [PMID 21356198]
- Nrxn1 has vesicle docking activity; causally upstream of or within exocytosis [GO_REF:0000008]
Other statements:
- Nrxn1 (located in plasma membrane) [GO_REF:0000008]
- Nrxn1 (located in presynaptic membrane) [PMID 12827191]
- Nrxn1 (part of protein-containing complex) [PMID 24613359]